A lipid-related gene of Saccharomyces cerevisiae S288c (LIPID MAPS Proteome Database).

Function: Component of the GPI transamidase complex. Involved in transfer of GPI to proteins. {ECO:0000269 PubMed:11483512}.
Pathway: Glycolipid biosynthesis; glycosylphosphatidylinositol- anchor biosynthesis.
Ptm: N-glycosylated. {ECO:0000269 PubMed:19756047}.
Similarity: Belongs to the PIGS family. {ECO:0000305}.
Subcellular Location: Endoplasmic reticulum membrane {ECO:0000305}; Multi-pass membrane protein {ECO:0000305}.
Subunit: Forms a complex with CDC91, GPI16, GPI8 and GAA1.
KEGG pathways: Glycosylphosphatidylinositol(GPI)-anchor biosynthesis; Metabolic pathways
GO function: GPI-anchor transamidase activity (IMP)
GO process: attachment of GPI anchor to protein (IMP)
GO component: endoplasmic reticulum (IDA); GPI-anchor transamidase complex (IEA); integral component of membrane (IDA)
Domains: Phosphatidylinositol-glycan biosynthesis class S protein

The entry described above is GPI17, Gpi17p (Saccharomyces cerevisiae S288c).